# ANO4
Organism: Homo sapiens
Identifier: Q32M45
Protein name: Anoctamin-4

Regulation collected from pathway and interaction resources:
AR (Androgen receptor) regulates transcription of ANO4 [HTRIdb; PMID 20610535]

Intercellular roles and location: plasma membrane, transmembrane